MNXR163503: tabersonine,[reduced NADPH---hemoprotein reductase]:oxygen oxidoreductase (3-hydroxylating)

Reaction: [Reduced NADPH---hemoprotein reductase] + (-)-tabersonine + O2 = [Oxidized NADPH---hemoprotein reductase] + (3R)-1,2-didehydro-3-hydroxy-2,3-dihydrotabersonine + H2O
Not balanced or not checked.
Compounds:
- [Reduced NADPH---hemoprotein reductase] (MNXM728239; keggC:C03024)
- (-)-tabersonine (MNXM728250; chebi:57893), C21H25N2O2, charge 1, SMILES CC[C@]12C=CC[NH+]3CC[C@@]4(C5=CC=CC=C5NC4=C(C(=O)OC)C1)[C@@H]32
- O2 (MNXM735438; chebi:15379), O2, charge 0, SMILES O=O
- [Oxidized NADPH---hemoprotein reductase] (MNXM729103; keggC:C03161)
- (3R)-1,2-didehydro-3-hydroxy-2,3-dihydrotabersonine (MNXM745516; chebi:138462), C21H25N2O3, charge 1, SMILES CC[C@]12C=CC[NH+]3CC[C@]4(C(=NC5=C4C=CC=C5)[C@@](O)(C(=O)OC)C1)[C@@H]32
- H2O (WATER; mnx:WATER), H2O, charge 0, SMILES [H]O[H]
EC numbers: 1.14.14.50 (tabersonine 3-oxygenase)

The same reaction in each source database:
- KEGG R11811 (tabersonine,[reduced NADPH---hemoprotein reductase]:oxygen oxidoreductase (3-hydroxylating)): Tabersonine + [Reduced NADPH---hemoprotein reductase] + Oxygen <=> (3R)-3-Hydroxy-1,2-didehydro-2,3-dihydrotabersonine + [Oxidized NADPH---hemoprotein reductase] + H2O
